Reaction: diphosphate + Anteiso-C17:1 CoA + AMP = ATP + CoA + Fatty acid (Anteiso-C17:1)
Not balanced or not checked.
Compounds:
- diphosphate (MNXM11; chebi:33019), HO7P2, charge -3, SMILES [H]OP(=O)([O-])OP(=O)([O-])[O-]
- Anteiso-C17:1 CoA (MNXM16086; seedM:cpd15598)
- AMP (MNXM728294; chebi:456215), C10H12N5O7P, charge -2, SMILES NC1=NC=NC2=C1N=CN2[C@@H]1O[C@H](COP(=O)([O-])[O-])[C@@H](O)[C@H]1O
- ATP (MNXM3; chebi:30616), C10H12N5O13P3, charge -4, SMILES NC1=NC=NC2=C1N=CN2[C@@H]1O[C@H](COP(=O)([O-])OP(=O)([O-])OP(=O)([O-])[O-])[C@@H](O)[C@H]1O
- CoA (MNXM727276; chebi:57287), C21H32N7O16P3S, charge -4, SMILES CC(C)(COP(=O)([O-])OP(=O)([O-])OC[C@H]1O[C@@H](N2C=NC3=C2N=CN=C3N)[C@H](O)[C@@H]1OP(=O)([O-])[O-])[C@@H](O)C(=O)NCCC(=O)NCCS
- Fatty acid (Anteiso-C17:1) (MNXM8600; biggM:fa10)

The same reaction in each source database:
- ModelSEED: ATP + CoA + Fatty acid (Anteiso-C17:1) = PPi + AMP + H+ + Anteiso-C17:1 CoA

Names: fatty-acid--CoA ligase (anteiso-C17:1); FACOAL171(anteiso); long-chain-fatty-acid--CoA ligase
EC numbers: 6.2.1.3 (long-chain-fatty-acid--CoA ligase)
Source identifiers: ModelSEED rxn10020
MetaNetX MNXR136151
